MNXR203426: reaction in the MetaNetX namespace

Reaction: 22-methyltricosan-1-ol + 2 NADP(+) + CoA = 2 H(+) + 2 NADPH + 22-methyltricosanoyl-CoA
Mass and charge balanced.
Compounds:
- 22-methyltricosan-1-ol (MNXM150694; chebi:84916), C24H50O, charge 0, SMILES CC(C)CCCCCCCCCCCCCCCCCCCCCO
- NADP(+) (MNXM5; chebi:58349), C21H25N7O17P3, charge -3, SMILES NC(=O)C1=CC=C[N+]([C@@H]2O[C@H](COP(=O)([O-])OP(=O)([O-])OC[C@H]3O[C@@H](N4C=NC5=C4N=CN=C5N)[C@H](OP(=O)([O-])[O-])[C@@H]3O)[C@@H](O)[C@H]2O)=C1
- CoA (MNXM727276; chebi:57287), C21H32N7O16P3S, charge -4, SMILES CC(C)(COP(=O)([O-])OP(=O)([O-])OC[C@H]1O[C@@H](N2C=NC3=C2N=CN=C3N)[C@H](O)[C@@H]1OP(=O)([O-])[O-])[C@@H](O)C(=O)NCCC(=O)NCCS
- H(+) (MNXM1; mnx:PROTON), H, charge 1, SMILES [H+]
- NADPH (MNXM738702; chebi:57783), C21H26N7O17P3, charge -4, SMILES NC(=O)C1=CN([C@@H]2O[C@H](COP(=O)([O-])OP(=O)([O-])OC[C@H]3O[C@@H](N4C=NC5=C4N=CN=C5N)[C@H](OP(=O)([O-])[O-])[C@@H]3O)[C@@H](O)[C@H]2O)C=CC1
- 22-methyltricosanoyl-CoA (MNXM794488; chebi:232001), C45H78N7O17P3S, charge -4, SMILES CC(C)CCCCCCCCCCCCCCCCCCCCC(=O)SCCNC(=O)CCNC(=O)[C@H](O)C(C)(C)COP(=O)([O-])OP(=O)([O-])OC[C@H]1O[C@@H](N2C=NC3=C2N=CN=C3N)[C@H](O)[C@@H]1OP(=O)([O-])[O-]

The same reaction in each source database:
- Rhea 81775: 22-methyltricosanoyl-CoA + 2 NADPH + 2 H(+) = 22-methyltricosan-1-ol + 2 NADP(+) + CoA
